Reaction: CTP + Deaminoneuraminate <-> Diphosphate + CMP-2-keto-3-deoxy-D-glycero-D-galacto-nononic acid (SABIO-RK)
MetaNetX Reaction: MNXR132423